CYP11A1
Organism: Homo sapiens
Identifier: P05108
Protein name: Cholesterol side-chain cleavage enzyme, mitochondrial

Regulation collected from pathway and interaction resources:
- CREBBP (Histone lysine acetyltransferase CREBBP) activates CYP11A1 [SPIKE; PMID 21826657]
- CRTC2 (CREB-regulated transcription coactivator 2) activates CYP11A1 [SPIKE; PMID 21826657]
- SIRT3 (NAD-dependent protein deacetylase sirtuin-3, mitochondrial) activates CYP11A1 [SIGNOR; PMID 22585829]
- Signalling regulators without a cited paper, each activates CYP11A1: NR5A2 [Wang]
- NR5A1 (Steroidogenic factor 1) induces transcription of CYP11A1 [ARACNe-GTEx, ExTRI, HOCOMOCO, IntAct, NTNU.Curated, TFactS, TRRUST, DoRothEA confidence A; PMID 10459866, 11057754, 11325530, 11328860, 11427738, 11463852, 11932209, 12101186, 12145340, 12530663, 15026180, 15289436, 15471945, 21520051, 22199361, 23358192, 23530236, 7479914, 8026494, 9013760, 9029712, 9314578]
- SP1 (Transcription factor Sp1) induces transcription of CYP11A1 [ExTRI, NTNU.Curated, RegNetwork, TFactS, TRED, TRRD, DoRothEA confidence A; PMID 10383457, 10446912, 10459866, 12217897, 20371701, 9013760]
- CREB1 (Cyclic AMP-responsive element-binding protein 1) induces transcription of CYP11A1 [ExTRI, GEREDB, NTNU.Curated, RegNetwork, TRED, TRRUST, DoRothEA confidence A; PMID 11057754, 11864972, 12530631, 17213386]
- FOSB+JUN complex induces transcription of CYP11A1 [ExTRI, GEREDB, TRRUST; PMID 11057754, 11325530, 17210646, 7629150]
- FOSB+JUNB complex induces transcription of CYP11A1 [ExTRI, GEREDB, TRRUST; PMID 11057754, 11325530, 17210646, 7629150]
- FOSB+JUND complex induces transcription of CYP11A1 [ExTRI, GEREDB, TRRUST; PMID 11057754, 11325530, 17210646, 7629150]
- FOSL1+JUN complex induces transcription of CYP11A1 [ExTRI, GEREDB, TRRUST; PMID 11057754, 11325530, 17210646, 7629150]
- FOSL1+JUNB complex induces transcription of CYP11A1 [ExTRI, GEREDB, TRRUST; PMID 11057754, 11325530, 17210646, 7629150]
- FOSL1+JUND complex induces transcription of CYP11A1 [ExTRI, GEREDB, TRRUST; PMID 11057754, 11325530, 17210646, 7629150]
- FOSL2+JUN complex induces transcription of CYP11A1 [ExTRI, GEREDB, TRRUST; PMID 11057754, 11325530, 17210646, 7629150]
- FOSL2+JUNB complex induces transcription of CYP11A1 [ExTRI, GEREDB, TRRUST; PMID 11057754, 11325530, 17210646, 7629150]
- FOSL2+JUND complex induces transcription of CYP11A1 [ExTRI, GEREDB, TRRUST; PMID 11057754, 11325530, 17210646, 7629150]
- FOS+JUN complex induces transcription of CYP11A1 [ExTRI, GEREDB, TRRUST; PMID 11057754, 11325530, 17210646, 7629150]
- FOS+JUNB complex induces transcription of CYP11A1 [ExTRI, GEREDB, TRRUST; PMID 11057754, 11325530, 17210646, 7629150]
- FOS+JUND complex induces transcription of CYP11A1 [ExTRI, GEREDB, TRRUST; PMID 11057754, 11325530, 17210646, 7629150]
- JUN (Transcription factor Jun) induces transcription of CYP11A1 [ExTRI, GEREDB, RegNetwork, TRED, TRRUST, DoRothEA confidence A; PMID 11057754, 11325530, 17210646, 7629150]
- JUN complex induces transcription of CYP11A1 [ExTRI, GEREDB, TRRUST; PMID 11057754, 11325530, 17210646, 7629150]
- JUNB complex induces transcription of CYP11A1 [ExTRI, GEREDB, TRRUST; PMID 11057754, 11325530, 17210646, 7629150]
- JUNB+JUND complex induces transcription of CYP11A1 [ExTRI, GEREDB, TRRUST; PMID 11057754, 11325530, 17210646, 7629150]
- JUND complex induces transcription of CYP11A1 [ExTRI, GEREDB, TRRUST; PMID 11057754, 11325530, 17210646, 7629150]
- JUN+JUNB complex induces transcription of CYP11A1 [ExTRI, GEREDB, TRRUST; PMID 11057754, 11325530, 17210646, 7629150]
- JUN+JUND complex induces transcription of CYP11A1 [ExTRI, GEREDB, TRRUST; PMID 11057754, 11325530, 17210646, 7629150]
- FOXL2 (Forkhead box protein L2) represses transcription of CYP11A1 [ExTRI, GEREDB, NTNU.Curated, SIGNOR, TRRUST, DoRothEA confidence D; PMID 19917504, 21862621, 22847492]
- GRHL1 (Grainyhead-like protein 1 homolog) represses transcription of CYP11A1 [ExTRI, GEREDB, NTNU.Curated, TRRUST, DoRothEA confidence D; PMID 16730372, 18004979]
- NR5A2 (Nuclear receptor subfamily 5 group A member 2) induces transcription of CYP11A1 [ExTRI, HOCOMOCO, TRRUST, DoRothEA confidence C; PMID 15613430, 19067654]
- TFAP2A (Transcription factor AP-2-alpha) induces transcription of CYP11A1 [ExTRI, RegNetwork, TRED, TRRUST, DoRothEA confidence A; PMID 10446912, 17213386]
- TFCP2L1 (Transcription factor CP2-like protein 1) induces transcription of CYP11A1 [ExTRI, TRRUST, DoRothEA confidence D; PMID 15471945, 18004979]
- TRERF1 (Transcriptional-regulating factor 1) induces transcription of CYP11A1 [ExTRI, GOA; PMID 11349124, 12101186]
- UBP1 (Upstream-binding protein 1) induces transcription of CYP11A1 [ExTRI, TRRUST, DoRothEA confidence D; PMID 15471945, 18004979]
- GATA6 (Transcription factor GATA-6) induces transcription of CYP11A1 [ExTRI, GEREDB, SIGNOR, TRRUST, DoRothEA confidence D; PMID 15284005]
- KLF13 (Krueppel-like factor 13) represses transcription of CYP11A1 [ExTRI, GEREDB, NTNU.Curated; PMID 18056793]
- KLF4 (Krueppel-like factor 4) represses transcription of CYP11A1 [NTNU.Curated; PMID 18056793]
- KLF9 (Krueppel-like factor 9) represses transcription of CYP11A1 [NTNU.Curated; PMID 18056793]
- NR4A1 (Nuclear receptor subfamily 4immunitygroup A member 1) induces transcription of CYP11A1 [GEREDB, TRRUST, DoRothEA confidence D; PMID 20083153]
- RUNX2 (Runt-related transcription factor 2) induces transcription of CYP11A1 [ExTRI, NTNU.Curated; PMID 19342447]
- SF1 (Splicing factor 1) induces transcription of CYP11A1 [TRRUST; PMID 19477906]
- STAT6 (Signal transducer and activator of transcription 6) regulates transcription of CYP11A1 [PAZAR; PMID 21828071]
- Deacetylation at Lys148 by SIRT3 [SIGNOR; PMID 22585829]
- Deacetylation at Lys149 by SIRT3 [SIGNOR; PMID 22585829]
- Binding partners, no direction known: FDX1 [HINT, HPRD; PMID 1429635, 21636783, 1917982]; SMAD2 [HPRD, SPIKE; PMID 15231748]; SMAD3 [HPRD, SPIKE; PMID 15231748, 16189514]; SMAD9 [HPRD, SPIKE; PMID 15231748, 16189514]

Intercellular roles and location: extracellular, intracellular, receptor